1-(4-methoxyphenyl)piperazine
Rattus norvegicus, Comparative Toxicogenomics Database, MeSH C490166

1-(4-methoxyphenyl)piperazine results in increased expression of mRNA:
- Abcc2, Cyp51, Fads1, Fasn, Fdft1, Fdps, Flcn, Hmgcr, Il1r2, Lss, Mcm4, Metrnl, Nrg1, Pdp2, Rhoq, Rnf145, Sh3bp5l, Smad2, Sptlc2, Sqle, Tbcc, Tecpr1, Trim59, Wfdc2 (PMID 26821219)

1-(4-methoxyphenyl)piperazine results in decreased expression of mRNA:
- Aass, Acox2, Acsm5, Bbox1, Bhmt2, Cyp2a1, Cyp4a3, Cyp4f4, Cyp8b1, Fbp1, Ftcd, G6pc1, Gsta3, Gys2, Hmgcs2, Mttp, Slc10a1, Slc37a4, Tm4sf4 (PMID 26821219)

Effects on cell and tissue processes:
- 1-(4-methoxyphenyl)piperazine results in decreased ATP biosynthetic process, in Heart, Cell Line (PMID 24968061)
- 1-(4-methoxyphenyl)piperazine results in decreased cell population proliferation, in Heart, Cell Line (PMID 24968061)
